Organism: Escherichia coli K-12 MG1655
Location: Periplasm
General function: Involved in transporter activity
Specific function: Part of the ABC transporter complex ArtPIQMJ involved in arginine transport

Metabolites:
Adenosine triphosphate; ADP; Hydrogen ion; L-Arginine; Phosphate; Water

Gene Ontology:
Component: cell part; outer membrane-bounded periplasmic space; periplasmic space
Function: transporter activity
Process: establishment of localization; transport

References:
PMID 9278503, PMID 16738553, PMID 9298646, PMID 8905232, PMID 9600841, PMID 8501075, PMID 8801422

Protein: Putative ABC transporter arginine-binding protein 2 (artI, b0863, UniProt P30859)